Organism: Clostridium sp. OhILAs
Source: RegPrecise 3
Regulator type: RNA regulatory element
Size: 1 genes in 1 operons
Method: comparative genomics reconstruction; positions are relative to the first gene's start codon

Regulated operons:
Operon Clos_0046
  Element: TATATACATAGCGCT... at -286 (score 110.6)
  Clos_0046: hypothetical protein

Regulon: ydaO-yuaA regulon
Biological process: Cell wall metabolism; Osmotic stress response
Regulator family: RF00379
Regulog: ydaO-yuaA - Clostridiaceae
